Prss27 (MGI:MGI:2450123)
GO-CAM causal activity model. Organism: Mus musculus.

Other statements:
- Prss27 (located in plasma membrane) [PMID 16143303]